Organism: Homo sapiens

## Function
Sodium-dependent glucose transporter. Has a Na(+) to glucose coupling ratio of 1:1. Efficient substrate transport in mammalian kidney is provided by the concerted action of a low affinity high capacity and a high affinity low capacity Na(+)/glucose cotransporter arranged in series along kidney proximal tubules.

## Transport
D-Glucose: Extracellular Space => Cytosol; Sodium: Extracellular Space => Cytosol; transporter in Cell Membrane

Enzyme or complex: Sodium/glucose cotransporter 2 (SLC5A2, UniProt P31639)